MNXR197529: reaction in the MetaNetX namespace

Reaction: melibiose + galactinol = myo-inositol + (2R,3R,4S,5S,6R)-6-[[(2S,3R,4S,5R,6R)-3,4,5-Trihydroxy-6-[[(2S,3R,4S,5R,6R)-3,4,5-trihydroxy-6-(hydroxymethyl)oxan-2-yl]oxymethyl]oxan-2-yl]oxymethyl]oxane-2,3,4,5-tetrol
Mass and charge balanced.
Compounds:
- melibiose (MNXM1103965; chebi:28053), C12H22O11, charge 0, SMILES OC[C@H]1O[C@H](OC[C@H]2OC(O)[C@H](O)[C@@H](O)[C@@H]2O)[C@H](O)[C@@H](O)[C@H]1O
- galactinol (MNXM1371207; metacycM:CPD-458), C12H22O11, charge 0, SMILES OC[C@H]1O[C@H](O[C@H]2[C@H](O)[C@H](O)[C@H](O)[C@@H](O)[C@@H]2O)[C@H](O)[C@@H](O)[C@H]1O
- myo-inositol (MNXM1105941; chebi:17268), C6H12O6, charge 0, SMILES O[C@H]1[C@H](O)[C@@H](O)[C@H](O)[C@@H](O)[C@H]1O
- (2R,3R,4S,5S,6R)-6-[[(2S,3R,4S,5R,6R)-3,4,5-Trihydroxy-6-[[(2S,3R,4S,5R,6R)-3,4,5-trihydroxy-6-(hydroxymethyl)oxan-2-yl]oxymethyl]oxan-2-yl]oxymethyl]oxane-2,3,4,5-tetrol (MNXM41030; chebi:155215), C18H32O16, charge 0, SMILES OC[C@H]1O[C@H](OC[C@H]2O[C@H](OC[C@H]3O[C@@H](O)[C@H](O)[C@@H](O)[C@@H]3O)[C@H](O)[C@@H](O)[C@H]2O)[C@H](O)[C@@H](O)[C@H]1O
EC numbers: 2.4.2

The same reaction in each source database:
- MetaCyc RXN-8433: melibiose + galactinol = manninotriose + myo-inositol
